The roles of mTORC1 and mTORC2 in pulmonary vascular remodeling
mTOR and vascular remodeling in lung diseases: current challenges and therapeutic prospects. Elena A. Goncharova. FASEB J. 2013 May;27(5):1796-1807. PMC3633815, Figure 2

Schematic representation of the roles of mTORC1 and mTORC2 in pulmonary vascular remodeling. A) Increased levels of growth factors and vasoconstrictors and chronic hypoxia activate mTORC1, which, in turn, promotes cell growth and proliferation via S6K1-S6 signaling pathway. mTORC1 may also stimulate proliferation via inducing Ca2+ release (shown only for PAVSMCs). B) Growth factors, vasoconstrictors, and chronic hypoxia activate mTORC2, which stimulates PAVSMC proliferation and resistance to apoptosis by unknown mechanisms.

Text mining of the figure suggests these Homo sapiens genes: MTOR, RPTOR, SGK1, MLST8, AKT2, RICTOR, MAPKAP1, RHOD, AKT3, AKT1
